Biosynthetic pathway of flavonoid scaffolds
Overcoming Multidrug Resistance: Flavonoid and Terpenoid Nitrogen-Containing Derivatives as ABC Transporter Modulators. Bruno M. F. Gonçalves, et al. Molecules. 2020 Aug;25(15):3364. PMC7435859, F6

Biosynthetic pathway of flavonoid scaffolds. PAL: phenylalanine ammonia-lyase; C4H: cinnamate 4-hydroxylase; 4CL: 4-coumaric acid: CoA ligase; ACC: acetyl-CoA carboxylase; CHS: chalcone synthase; CHI: chalcone isomerase; F3H: flavanone 3-hydroxylase; FLS: flavonol synthase; DFR: dihydroflavonol 4-reductase; ANS: anthocyanidin synthase; ANR: anthocyanidin reductase; IFS: 2-hydroxyisoflavone; FSI: flavanone synthase [].
